photosystem I
Rhea reaction RHEA:30407 (part 2 of 2)

Enzyme classification: EC 1.97.1.12, photosystem I
Equation: reduced [plastocyanin] + hnu + oxidized [2Fe-2S]-[ferredoxin] = oxidized [plastocyanin] + reduced [2Fe-2S]-[ferredoxin]
Left side:
- reduced [plastocyanin]: GENERIC:10039; reactive part Cu(+) (CHEBI:49552)
- hnu [photon]: CHEBI:30212
- oxidized [2Fe-2S]-[ferredoxin]: GENERIC:10000; reactive part [2Fe-2S](2+) (CHEBI:33737)
Right side:
- oxidized [plastocyanin]: GENERIC:10040; reactive part Cu(2+) (CHEBI:29036)
- reduced [2Fe-2S]-[ferredoxin]: GENERIC:10001; reactive part [2Fe-2S](1+) (CHEBI:33738)
Reaction SMILES (left to right): [Cu+].S1[Fe+]S[Fe+]1>>[Cu+2].S1[Fe]S[Fe+]1
Status: approved, chemically balanced.
Cross-references: MetaCyc RXN-15479; KEGG R09542

- Nostoc sp. (strain PCC 7120 / SAG 25.82 / UTEX 2576): psaC, Photosystem I iron-sulfur center (P0A410; by sequence model); psaB1, Photosystem I P700 chlorophyll a apoprotein A2 1 (P58565); psaA, Photosystem I P700 chlorophyll a apoprotein A1 (P58576; by sequence model); psaB2, Photosystem I P700 chlorophyll a apoprotein A2 2 (Q8YLI4)
- Nostoc sp. (strain PCC 8009): psaC, Photosystem I iron-sulfur center (P0A413; by sequence model)
- Nostoc sp. (strain PCC 9229): psaC, Photosystem I iron-sulfur center (P0A414; by sequence model)
- Nymphaea alba (White water-lily) (Castalia alba): psaC, Photosystem I iron-sulfur center (Q6EVZ9; by sequence model); psaA, Photosystem I P700 chlorophyll a apoprotein A1 (Q6EW48; by sequence model); psaB, Photosystem I P700 chlorophyll a apoprotein A2 (Q6EW49; by sequence model)
- Oenothera elata subsp. hookeri (Hooker's evening primrose) (Oenothera hookeri): psaC, Photosystem I iron-sulfur center (P62093; by sequence model); psaB, Photosystem I P700 chlorophyll a apoprotein A2 (Q9MTN7; by sequence model); psaA, Photosystem I P700 chlorophyll a apoprotein A1 (Q9MTN8; by sequence model)
- Olimarabidopsis pumila (Dwarf rocket) (Arabidopsis griffithiana): psaB, Photosystem I P700 chlorophyll a apoprotein A2 (A4QJT2; by sequence model); psaA, Photosystem I P700 chlorophyll a apoprotein A1 (A4QJT3; by sequence model); psaC, Photosystem I iron-sulfur center (A4QJY3; by sequence model)
- Oltmannsiellopsis viridis (Marine flagellate) (Oltmannsiella viridis): psaA, Photosystem I P700 chlorophyll a apoprotein A1 (Q20EW6; by sequence model); psaB, Photosystem I P700 chlorophyll a apoprotein A2 (Q20EW7; by sequence model); psaC, Photosystem I iron-sulfur center (Q20EY7; by sequence model)
- Oryza nivara (Indian wild rice) (Oryza sativa f. spontanea): psaC, Photosystem I iron-sulfur center (Q6ENA6; by sequence model); psaA, Photosystem I P700 chlorophyll a apoprotein A1 (Q6ENH4; by sequence model); psaB, Photosystem I P700 chlorophyll a apoprotein A2 (Q6ENH5; by sequence model)
- Oryza sativa (Rice): psaA, Photosystem I P700 chlorophyll a apoprotein A1 (P0C353; by sequence model); psaB, Photosystem I P700 chlorophyll a apoprotein A2 (P0C356; by sequence model); psaC, Photosystem I iron-sulfur center (P0C359; by sequence model)
- Oryza sativa subsp. indica (Rice): psaA, Photosystem I P700 chlorophyll a apoprotein A1 (P0C354; by sequence model); psaB, Photosystem I P700 chlorophyll a apoprotein A2 (P0C357; by sequence model); psaC, Photosystem I iron-sulfur center (P0C360; by sequence model)
- Oryza sativa subsp. japonica (Rice): psaA, Photosystem I P700 chlorophyll a apoprotein A1 (P0C355; by sequence model); psaB, Photosystem I P700 chlorophyll a apoprotein A2 (P0C358; by sequence model); psaC, Photosystem I iron-sulfur center (P0C361; by sequence model)
- Ostreococcus tauri (Marine green alga): psaA, Photosystem I P700 chlorophyll a apoprotein A1 (Q0P3K1; by sequence model); psaB, Photosystem I P700 chlorophyll a apoprotein A2 (Q0P3K2; by sequence model); psaC, Photosystem I iron-sulfur center (Q0P3P1; by sequence model)
- Panax ginseng (Korean ginseng): psaC, Photosystem I iron-sulfur center (Q68RV5; by sequence model); psaA, Photosystem I P700 chlorophyll a apoprotein A1 (Q68S06; by sequence model); psaB, Photosystem I P700 chlorophyll a apoprotein A2 (Q68S07; by sequence model)
- Parasynechococcus marenigrum (strain WH8102): psaC, Photosystem I iron-sulfur center (P0A418; by sequence model); psaA, Photosystem I P700 chlorophyll a apoprotein A1 (Q7U4E4; by sequence model); psaB, Photosystem I P700 chlorophyll a apoprotein A2 (Q7U4E5; by sequence model)
- Pelargonium hortorum (Common geranium) (Pelargonium inquinans x Pelargonium zonale): psaC, Photosystem I iron-sulfur center (Q06FQ3; by sequence model); psaB, Photosystem I P700 chlorophyll a apoprotein A2 (Q06FW4; by sequence model); psaA, Photosystem I P700 chlorophyll a apoprotein A1 (Q06FW5; by sequence model)
- Phaeodactylum tricornutum (strain CCAP 1055/1): psaC, Photosystem I iron-sulfur center (A0T0L2; by sequence model); psaA, Photosystem I P700 chlorophyll a apoprotein A1 (A0T0L9; by sequence model); psaB, Photosystem I P700 chlorophyll a apoprotein A2 (A0T0M7; by sequence model)
- Phalaenopsis aphrodite subsp. formosana (Moth orchid): psaC, Photosystem I iron-sulfur center (Q3BAH7; by sequence model); psaA, Photosystem I P700 chlorophyll a apoprotein A1 (Q3BAP0; by sequence model); psaB, Photosystem I P700 chlorophyll a apoprotein A2 (Q3BAP1; by sequence model)
- Phaseolus vulgaris (Kidney bean) (French bean): psaA, Photosystem I P700 chlorophyll a apoprotein A1 (A4GG97; by sequence model); psaB, Photosystem I P700 chlorophyll a apoprotein A2 (A4GG98; by sequence model); psaC, Photosystem I iron-sulfur center (A4GGE7; by sequence model)
- Phlegmariurus squarrosus (Rock tassel fern) (Lycopodium squarrosum): psaA, Photosystem I P700 chlorophyll a apoprotein A1 (Q9MUJ1; by sequence model)
- Physcomitrium patens (Spreading-leaved earth moss) (Physcomitrella patens): psaC, Photosystem I iron-sulfur center (Q6YXQ2; by sequence model); psaB, Photosystem I P700 chlorophyll a apoprotein A2 (Q8MFA2; by sequence model); psaA, Photosystem I P700 chlorophyll a apoprotein A1 (Q8MFA3; by sequence model)
- Picosynechococcus sp. (strain ATCC 27264 / PCC 7002 / PR-6) (Agmenellum quadruplicatum): psaA, Photosystem I P700 chlorophyll a apoprotein A1 (P17154; by sequence model); psaB, Photosystem I P700 chlorophyll a apoprotein A2 (P17155; by sequence model); psaC, Photosystem I iron-sulfur center (P31087)
- Pinus koraiensis (Korean pine): psaC, Photosystem I iron-sulfur center (Q85WU9; by sequence model); psaB, Photosystem I P700 chlorophyll a apoprotein A2 (Q85WX0; by sequence model); psaA, Photosystem I P700 chlorophyll a apoprotein A1 (Q85WX3; by sequence model)
- Pinus thunbergii (Japanese black pine) (Pinus thunbergiana): psaA, Photosystem I P700 chlorophyll a apoprotein A1 (P41639; by sequence model); psaB, Photosystem I P700 chlorophyll a apoprotein A2 (P41640; by sequence model); psaC, Photosystem I iron-sulfur center (P41649; by sequence model)
- Piper cenocladum (Ant piper): psaC, Photosystem I iron-sulfur center (Q06GK6; by sequence model); psaA, Photosystem I P700 chlorophyll a apoprotein A1 (Q06GR0; by sequence model); psaB, Photosystem I P700 chlorophyll a apoprotein A2 (Q06GR1; by sequence model)
- Pisum sativum (Garden pea) (Lathyrus oleraceus): psaA, Photosystem I P700 chlorophyll a apoprotein A1 (P05310; by sequence model); psaB, Photosystem I P700 chlorophyll a apoprotein A2 (P05311; by sequence model); psaC, Photosystem I iron-sulfur center (P10793; by sequence model)
- Platanus occidentalis (Sycamore) (American plane tree): psaC, Photosystem I iron-sulfur center (Q09FZ5; by sequence model); psaA, Photosystem I P700 chlorophyll a apoprotein A1 (Q09G46; by sequence model); psaB, Photosystem I P700 chlorophyll a apoprotein A2 (Q09G47; by sequence model)
- Pleurastrum terricola (Filamentous green alga) (Leptosira terrestris): psaC, Photosystem I iron-sulfur center (A6YGC0; by sequence model)
- Populus alba (White poplar): psaC, Photosystem I iron-sulfur center (Q14FA7; by sequence model); psaA, Photosystem I P700 chlorophyll a apoprotein A1 (Q14FF7; by sequence model); psaB, Photosystem I P700 chlorophyll a apoprotein A2 (Q14FF8; by sequence model)
- Populus trichocarpa (Western balsam poplar) (Populus balsamifera subsp. trichocarpa): psaB, Photosystem I P700 chlorophyll a apoprotein A2 (A4GYQ9; by sequence model); psaA, Photosystem I P700 chlorophyll a apoprotein A1 (A4GYR0; by sequence model); psaC, Photosystem I iron-sulfur center (A4GYW7; by sequence model)
- Porphyra purpurea (Red seaweed) (Ulva purpurea): psaA, Photosystem I P700 chlorophyll a apoprotein A1 (P51284; by sequence model); psaB, Photosystem I P700 chlorophyll a apoprotein A2 (P51285; by sequence model); psaC, Photosystem I iron-sulfur center (P51374; by sequence model)
- Prochlorococcus marinus (strain AS9601): psaB, Photosystem I P700 chlorophyll a apoprotein A2 (A2BT99; by sequence model); psaA, Photosystem I P700 chlorophyll a apoprotein A1 (A2BTA0; by sequence model); psaC, Photosystem I iron-sulfur center (A2BTI9; by sequence model)
- Prochlorococcus marinus (strain MIT 9211): psaA, Photosystem I P700 chlorophyll a apoprotein A1 (A9BCK8; by sequence model); psaC, Photosystem I iron-sulfur center (A9BD50; by sequence model)
- Prochlorococcus marinus (strain MIT 9215): psaC, Photosystem I iron-sulfur center (A8G7B3; by sequence model)
- Prochlorococcus marinus (strain MIT 9301): psaB, Photosystem I P700 chlorophyll a apoprotein A2 (A3PF13; by sequence model); psaA, Photosystem I P700 chlorophyll a apoprotein A1 (A3PF14; by sequence model); psaC, Photosystem I iron-sulfur center (A3PF98; by sequence model)
- Prochlorococcus marinus (strain MIT 9303): psaB, Photosystem I P700 chlorophyll a apoprotein A2 (A2CC72; by sequence model); psaA, Photosystem I P700 chlorophyll a apoprotein A1 (A2CC73; by sequence model); psaC, Photosystem I iron-sulfur center (A2CCX5; by sequence model)
- Prochlorococcus marinus (strain MIT 9312): psaC, Photosystem I iron-sulfur center (Q318D4; by sequence model); psaA, Photosystem I P700 chlorophyll a apoprotein A1 (Q318L9; by sequence model); psaB, Photosystem I P700 chlorophyll a apoprotein A2 (Q318M0; by sequence model)
- Prochlorococcus marinus (strain MIT 9313): psaC, Photosystem I iron-sulfur center (Q7V4J7; by sequence model); psaA, Photosystem I P700 chlorophyll a apoprotein A1 (Q7V510; by sequence model); psaB, Photosystem I P700 chlorophyll a apoprotein A2 (Q7V511; by sequence model)
- Prochlorococcus marinus (strain MIT 9515): psaB, Photosystem I P700 chlorophyll a apoprotein A2 (A2BYP8; by sequence model); psaA, Photosystem I P700 chlorophyll a apoprotein A1 (A2BYP9; by sequence model); psaC, Photosystem I iron-sulfur center (A2BYZ1; by sequence model)
- Prochlorococcus marinus (strain NATL1A): psaA, Photosystem I P700 chlorophyll a apoprotein A1 (A2C4V3; by sequence model); psaB, Photosystem I P700 chlorophyll a apoprotein A2 (A2C4V4; by sequence model); psaC, Photosystem I iron-sulfur center (A2C555; by sequence model)
- Prochlorococcus marinus (strain NATL2A): psaC, Photosystem I iron-sulfur center (Q46IK4; by sequence model); psaB, Photosystem I P700 chlorophyll a apoprotein A2 (Q46IV5; by sequence model); psaA, Photosystem I P700 chlorophyll a apoprotein A1 (Q46IV6; by sequence model)
- Prochlorococcus marinus (strain SARG / CCMP1375 / SS120): psaC, Photosystem I iron-sulfur center (Q7V9R1; by sequence model); psaA, Photosystem I P700 chlorophyll a apoprotein A1 (Q9L4N4; by sequence model); psaB, Photosystem I P700 chlorophyll a apoprotein A2 (Q9RDV0; by sequence model)
- Prochlorococcus marinus subsp. pastoris (strain CCMP1986 / NIES-2087 / MED4): psaC, Photosystem I iron-sulfur center (Q7UZQ1; by sequence model); psaB, Photosystem I P700 chlorophyll a apoprotein A2 (Q9RC07; by sequence model); psaA, Photosystem I P700 chlorophyll a apoprotein A1 (Q9RC08; by sequence model)
- Prochlorothrix hollandica: psaB, Photosystem I P700 chlorophyll a apoprotein A2 (P58387); psaA, Photosystem I P700 chlorophyll a apoprotein A1 (Q9AL93)
- Pseudoroegneria spicata (Bluebunch wheatgrass) (Agropyron spicatum): psaC, Photosystem I iron-sulfur center (A1YV27; by sequence model)
- Psilotum nudum (Whisk fern) (Lycopodium nudum): psaB, Photosystem I P700 chlorophyll a apoprotein A2 (P58765; by sequence model); psaC, Photosystem I iron-sulfur center (P58870; by sequence model); psaA, Photosystem I P700 chlorophyll a apoprotein A1 (Q9MUJ2; by sequence model)
- Pyropia yezoensis (Susabi-nori) (Porphyra yezoensis): psaC, Photosystem I iron-sulfur center (Q1XDB3; by sequence model); psaB, Photosystem I P700 chlorophyll a apoprotein A2 (Q1XDK3; by sequence model); psaA, Photosystem I P700 chlorophyll a apoprotein A1 (Q1XDK4; by sequence model)
- Rhodomonas salina (Pyrenomonas salina): psaC, Photosystem I iron-sulfur center (A6MVS8; by sequence model); psaB, Photosystem I P700 chlorophyll a apoprotein A2 (A6MVZ6; by sequence model)
- Rippkaea orientalis (strain PCC 8801 / RF-1) (Cyanothece sp. (strain PCC 8801)): psaC, Photosystem I iron-sulfur center (B7K3K1; by sequence model); psaA, Photosystem I P700 chlorophyll a apoprotein A1 (B7K5Y2; by sequence model)
- Saccharum hybrid (Sugarcane): psaA, Photosystem I P700 chlorophyll a apoprotein A1 (Q6L398; by sequence model); psaB, Photosystem I P700 chlorophyll a apoprotein A2 (Q6L399; by sequence model); psaC, Photosystem I iron-sulfur center (Q6L3D9; by sequence model)
- Saccharum officinarum (Sugarcane): psaC, Photosystem I iron-sulfur center (Q6ENP6; by sequence model); psaA, Photosystem I P700 chlorophyll a apoprotein A1 (Q6ENW3; by sequence model); psaB, Photosystem I P700 chlorophyll a apoprotein A2 (Q6ENW4; by sequence model)
- Secale cereale (Rye): psaC, Photosystem I iron-sulfur center (A1YV30; by sequence model)
- Selaginella uncinata (Blue spike-moss) (Lycopodium uncinatum): psaB, Photosystem I P700 chlorophyll a apoprotein A2 (Q2WGC5; by sequence model)
- Sequoia sempervirens (California redwood) (Taxodium sempervirens): psaA, Photosystem I P700 chlorophyll a apoprotein A1 (Q9MUK3; by sequence model)
- Skeletonema costatum (Marine centric diatom) (Melosira costata): psaC, Photosystem I iron-sulfur center (O96804; by sequence model)
- Solanum bulbocastanum (Ornamental nightshade): psaC, Photosystem I iron-sulfur center (Q2MID6; by sequence model); psaA, Photosystem I P700 chlorophyll a apoprotein A1 (Q2MII7; by sequence model); psaB, Photosystem I P700 chlorophyll a apoprotein A2 (Q2MII8; by sequence model)
- Solanum lycopersicum (Tomato) (Lycopersicon esculentum): psaC, Photosystem I iron-sulfur center (Q2MI49; by sequence model); psaA, Photosystem I P700 chlorophyll a apoprotein A1 (Q2MIA0; by sequence model); psaB, Photosystem I P700 chlorophyll a apoprotein A2 (Q2MIA1; by sequence model)
- Solanum tuberosum (Potato): psaA, Photosystem I P700 chlorophyll a apoprotein A1 (Q27S50; by sequence model); psaB, Photosystem I P700 chlorophyll a apoprotein A2 (Q27S51; by sequence model); psaC, Photosystem I iron-sulfur center (Q2VEC9; by sequence model)
- Sorghum bicolor (Sorghum) (Sorghum vulgare): psaB, Photosystem I P700 chlorophyll a apoprotein A2 (A1E9S3; by sequence model); psaC, Photosystem I iron-sulfur center (A1E9X5; by sequence model); psaA, Photosystem I P700 chlorophyll a apoprotein A1 (Q9T2L6; by sequence model)
- Spinacia oleracea (Spinach): psaA, Photosystem I P700 chlorophyll a apoprotein A1 (P06511; by sequence model); psaB, Photosystem I P700 chlorophyll a apoprotein A2 (P06512; by sequence model); psaC, Photosystem I iron-sulfur center (P10098; by sequence model)
- Staurastrum punctulatum (Green alga) (Cosmoastrum punctulatum): psaA, Photosystem I P700 chlorophyll a apoprotein A1 (Q32RS3; by sequence model); psaB, Photosystem I P700 chlorophyll a apoprotein A2 (Q32RS4; by sequence model); psaC, Photosystem I iron-sulfur center (Q32S09; by sequence model)
- Stigeoclonium helveticum (Green alga): psaA, Photosystem I P700 chlorophyll a apoprotein A1 (Q06SE0; by sequence model); psaB, Photosystem I P700 chlorophyll a apoprotein A2 (Q06SF0; by sequence model); psaC, Photosystem I iron-sulfur center (Q06SI8; by sequence model)
- Synechococcus elongatus: psaA, Photosystem I P700 chlorophyll a apoprotein A1 (P0A406; by sequence model); psaB, Photosystem I P700 chlorophyll a apoprotein A2 (P0A408; by sequence model); psaC, Photosystem I iron-sulfur center (P0A416)
- Synechococcus elongatus (strain ATCC 33912 / PCC 7942 / FACHB-805) (Anacystis nidulans R2): psaA, Photosystem I P700 chlorophyll a apoprotein A1 (Q31LJ0; by sequence model); psaB, Photosystem I P700 chlorophyll a apoprotein A2 (Q31LJ1; by sequence model); psaC, Photosystem I iron-sulfur center (Q31QV2; by sequence model)
- Synechococcus sp. (strain ATCC 27144 / PCC 6301 / SAUG 1402/1) (Anacystis nidulans): psaC, Photosystem I iron-sulfur center (P31085); psaB, Photosystem I P700 chlorophyll a apoprotein A2 (Q5N0D5; by sequence model); psaA, Photosystem I P700 chlorophyll a apoprotein A1 (Q5N0D6; by sequence model)
- Synechococcus sp. (strain CC9311): psaB, Photosystem I P700 chlorophyll a apoprotein A2 (Q0ID47; by sequence model); psaA, Photosystem I P700 chlorophyll a apoprotein A1 (Q0ID48; by sequence model); psaC, Photosystem I iron-sulfur center (Q0IDV2; by sequence model)
- Synechococcus sp. (strain CC9605): psaB, Photosystem I P700 chlorophyll a apoprotein A2 (Q3AMS4; by sequence model); psaA, Photosystem I P700 chlorophyll a apoprotein A1 (Q3AMS5; by sequence model); psaC, Photosystem I iron-sulfur center (Q3ANC9; by sequence model)
- Synechococcus sp. (strain CC9902): psaA, Photosystem I P700 chlorophyll a apoprotein A1 (Q3AUT5; by sequence model); psaB, Photosystem I P700 chlorophyll a apoprotein A2 (Q3AUT6; by sequence model); psaC, Photosystem I iron-sulfur center (Q3B0I2; by sequence model)
- Synechococcus sp. (strain JA-2-3B'a(2-13)) (Cyanobacteria bacterium Yellowstone B-Prime): psaC, Photosystem I iron-sulfur center (Q2JNW5; by sequence model); psaA, Photosystem I P700 chlorophyll a apoprotein A1 (Q2JQ89; by sequence model); psaB, Photosystem I P700 chlorophyll a apoprotein A2 (Q2JQ90; by sequence model)
- Synechococcus sp. (strain JA-3-3Ab) (Cyanobacteria bacterium Yellowstone A-Prime): psaB, Photosystem I P700 chlorophyll a apoprotein A2 (Q2JRU9; by sequence model); psaA, Photosystem I P700 chlorophyll a apoprotein A1 (Q2JRV0; by sequence model); psaC, Photosystem I iron-sulfur center (Q2JWZ0; by sequence model)
- Synechococcus sp. (strain RCC307): psaC, Photosystem I iron-sulfur center (A5GQ77; by sequence model)
- Synechococcus sp. (strain WH7803): psaC, Photosystem I iron-sulfur center (A5GI59; by sequence model); psaB, Photosystem I P700 chlorophyll a apoprotein A2 (Q9R6T9; by sequence model); psaA, Photosystem I P700 chlorophyll a apoprotein A1 (Q9R6U0; by sequence model)
- Synechococcus sp. (strain WH8103): psaC, Photosystem I iron-sulfur center (P0A419; by sequence model)
- Synechocystis sp. (strain ATCC 27184 / PCC 6803 / Kazusa): psaA, Photosystem I P700 chlorophyll a apoprotein A1 (P29254; by sequence model); psaB, Photosystem I P700 chlorophyll a apoprotein A2 (P29255); psaC, Photosystem I iron-sulfur center (P32422; by sequence model)
- Tetradesmus obliquus (Green alga) (Acutodesmus obliquus): psaB, Photosystem I P700 chlorophyll a apoprotein A2 (Q1KVS5; by sequence model); psaC, Photosystem I iron-sulfur center (Q1KVW1; by sequence model); psaA, Photosystem I P700 chlorophyll a apoprotein A1 (Q1KVY3; by sequence model)
- Thalassiosira pseudonana (Marine diatom) (Cyclotella nana): psaA, Photosystem I P700 chlorophyll a apoprotein A1 (A0T0M8; by sequence model); psaB, Photosystem I P700 chlorophyll a apoprotein A2 (A0T0M9; by sequence model); psaC, Photosystem I iron-sulfur center (A0T0W4; by sequence model)
- Thermostichus vulcanus (Synechococcus vulcanus): psaB, Photosystem I P700 chlorophyll a apoprotein A2 (P0A409; by sequence model); psaC, Photosystem I iron-sulfur center (P0A417); psaA, Photosystem I P700 chlorophyll a apoprotein A1 (P25936; by sequence model)
- Torreya californica (California nutmeg): psaA, Photosystem I P700 chlorophyll a apoprotein A1 (Q9MUJ0; by sequence model)
- Trichodesmium erythraeum (strain IMS101): psaA, Photosystem I P700 chlorophyll a apoprotein A1 (Q10VT7; by sequence model); psaB, Photosystem I P700 chlorophyll a apoprotein A2 (Q10VT8; by sequence model); psaC, Photosystem I iron-sulfur center (Q119B1; by sequence model)
- Trichormus variabilis (strain ATCC 29413 / PCC 7937) (Anabaena variabilis): psaC, Photosystem I iron-sulfur center (P0A411; by sequence model); psaB1, Photosystem I P700 chlorophyll a apoprotein A2 1 (P31088; by sequence model); psaB2, Photosystem I P700 chlorophyll a apoprotein A2 2 (Q3MA04; by sequence model); psaA, Photosystem I P700 chlorophyll a apoprotein A1 (Q44550)
- Trieres chinensis (Marine centric diatom) (Odontella sinensis): psaC, Photosystem I iron-sulfur center (P49477; by sequence model); psaA, Photosystem I P700 chlorophyll a apoprotein A1 (P49479; by sequence model); psaB, Photosystem I P700 chlorophyll a apoprotein A2 (P49480; by sequence model)
- Triticum aestivum (Wheat): psaA, Photosystem I P700 chlorophyll a apoprotein A1 (P58311; by sequence model); psaB, Photosystem I P700 chlorophyll a apoprotein A2 (P58386; by sequence model); psaC, Photosystem I iron-sulfur center (P69415; by sequence model)
- Tupiella akineta (Green alga) (Pseudendoclonium akinetum): psaB, Photosystem I P700 chlorophyll a apoprotein A2 (Q3ZIZ3; by sequence model); psaC, Photosystem I iron-sulfur center (Q3ZJ03; by sequence model); psaA, Photosystem I P700 chlorophyll a apoprotein A1 (Q3ZJ07; by sequence model)
- Vitis vinifera (Grape): psaC, Photosystem I iron-sulfur center (Q0ZIW7; by sequence model); psaA, Photosystem I P700 chlorophyll a apoprotein A1 (Q0ZJ20; by sequence model); psaB, Photosystem I P700 chlorophyll a apoprotein A2 (Q0ZJ21; by sequence model)
- Welwitschia mirabilis (Tree tumbo) (Welwitschia bainesii): psaC, Photosystem I iron-sulfur center (B2Y205; by sequence model); psaA, Photosystem I P700 chlorophyll a apoprotein A1 (Q9MUK2; by sequence model)
- Zea mays (Maize): psaA, Photosystem I P700 chlorophyll a apoprotein A1 (P04966; by sequence model); psaB, Photosystem I P700 chlorophyll a apoprotein A2 (P04967; by sequence model); psaC, Photosystem I iron-sulfur center (P11601; by sequence model)
- Zygnema circumcarinatum (Green alga): psaA, Photosystem I P700 chlorophyll a apoprotein A1 (Q32RG8; by sequence model); psaB, Photosystem I P700 chlorophyll a apoprotein A2 (Q32RG9; by sequence model); psaC, Photosystem I iron-sulfur center (Q32RM0; by sequence model)

Literature: PMID:11418848, PMID:1778985, PMID:11337410, PMID:10066800, PMID:10066799, PMID:8901876
